EC 1.14.11.1: gamma-butyrobetaine dioxygenase (BRENDA) (part 1 of 3)
Synonyms: 4-trimethylaminobutyric acid dioxygenase, alpha-butyrobetaine hydroxylase, BBD, BBH, BBOX, BBOX1, Bu hydroxylase, butyrobetaine hydroxylase, gamma butyrobetaine hydroxylase, gamma-BBD, gamma-buryrobetaine dioxygenase, gamma-butyrobetaine dioxygenase, gamma-butyrobetaine hydroxylase, GBB hydroxylase, GBBH, hBBOX, oxygenase, gamma-butyrobetaine di-, psBBOX
KEGG pathways: Lysine degradation
MetaCyc pathways: L-carnitine biosynthesis; gamma-butyrobetaine degradation II

Protein:
- Rattus norvegicus, Homo sapiens, Pseudomonas sp., Bos taurus, Cavia porcellus, Mus musculus, Sus scrofa [Lindstedt 1970, Carter 1980, Holme 1982, Blanchard 1982, Punekar 1987, Wehbie 1988, Petter 1990, Englard 1985, Dunn 1984, Lindstedt 1967, Ruetschi 1993, Vaz 1999, Galland 1998, Galland 2002, Galland 1999, van Vlies 2006, Rigault 2006, Davis 2005, Debreceni 2005, Buermans 2005, Ringseis 2008, Fujita 2009, Fischer 2009, Hirche 2009, Rydzik 2012]
- AK1; Pseudomonas sp., Pseudomonas sp. AK1 [Lindstedt 1977, Holme 1982, Ziering 1990, Ng 1991, Englard 1985, Ruetschi 1993]
- Sprague-Dawley rats; Rattus norvegicus [Paul 1992]
- calf; Bos taurus [Kondo 1981]
- three isoforms; Homo sapiens [Lindstedt 1984]
- untreated, fasted or Wy-14643-treated wild type and peroxisome proliferator activated receptor alpha-/- mice; Mus musculus [van Vlies 2007]
- BBOX1 (O75936); Homo sapiens [Tars 2010, Rydzik 2014a, Rydzik 2014b, Tars 2014, Khan 2016, Rydzik 2014c, Lesniak 2019, Liao 2020]
- Bbox1 (Q9QZU7) (Bbox1 (Q9QZU7): foetuses, newborn, suckling, weaning and adult rats; Bbox1 (Q9QZU7): male Wister rat); Rattus norvegicus [Garcia-Delgado 2009]
- F1SGL4; Sus scrofa [Lin 2020]
- P80193; Pseudomonas sp., Pseudomonas sp. AK-1 [Kamps 2016, Rydzik 2014c]

Reaction and mechanism:
- 4-trimethylammoniobutanoate + 2-oxoglutarate + O2 = 3-hydroxy-4-trimethylammoniobutanoate + succinate + CO2 (srereochemistry of reaction, pro-R hydrogen atom abstraction); Bos taurus, Pseudomonas sp. [Englard 1985]

Natural substrates and products:
- both enhancement of carnitine biosynthesis due to increased gamma-butyrobetaine dioxygenase activity, extra-hepatic gamma-butyrobetaine synthesis and increased hepatic carnitine import contributes to the increased hepatic carnitine levels after fasting; Mus musculus [van Vlies 2007]
- enzyme is involved in L-carnitine (3-hydroxy-4-N-trimethylaminobutyrate) biosynthesis; Rattus norvegicus [Garcia-Delgado 2009]
- 4-trimethylammoniobutanoate + 2-oxoglutarate + O2 -> 3-hydroxy-4-trimethylammoniobutanoate + succinate + CO2; Homo sapiens, Pseudomonas sp., Pseudomonas sp. AK-1, Sus scrofa [Tars 2010, Rydzik 2014a, Rydzik 2014b, Kamps 2016, Tars 2014, Khan 2016, Rydzik 2014c, Lin 2020, Lesniak 2019, Liao 2020]
- 4-trimethylammoniobutanoate + 2-oxoglutarate + O2 -> 3-hydroxy-4-trimethylammoniobutanoate + succinate + CO2 (gamma-butyrobetaine, terminal reaction in the pathway of L-carnitine biosynthesis); Bos taurus [Kondo 1981]

Substrates and products:
- L-carnithine is an uncoupler; Homo sapiens, Pseudomonas sp., Pseudomonas sp. AK1 [Holme 1982]
- cation-Pi interactions contribute to substrate recognition in gamma-butyrobetaine hydroxylase catalysis. BBOX contains an aromatic cage for the recognition of the positively charged trimethylammonium group of the gamma-butyrobetaine substrate. Substrate analogues (3-carboxypropyl)(trimethyl)phosphanium and (3-carboxypropyl)(trimethyl)arsanium with P and As substituting for N in the trimethylammonium group are good BBOX substrates, which follow the efficiency trend N+ >P+ >As+. An uncharged carbon analogue N-(3-hydroxypyridine-2-carbonyl)-S-[(pyridin-2-yl)methyl]-L-cysteine of gamma-butyrobetaine is not a BBOX substrate. Importance of the energetically favorable cation-Pi interactions in productive substrate recognition. Homology modeling of binding modes and structures of (3-carboxypropyl)(trimethyl)phosphanium and (3-carboxypropyl)(trimethyl)arsanium to psBBOX using an X-ray crystal structure of human BBOX in complex with ZnII, N-oxalylglycine, and gamma-butyrobetaine, PDB ID 3O2G, quantum mechanical calculations and docking simulations. Substrate specificity, overview; Pseudomonas sp., Pseudomonas sp. AK-1 [Kamps 2016]
- no activity with trimethyllysine, acetylcholine, phosphocholine, thioacetylcholine, carbachol, and gamma-butyrobetaine analogues carboxy-N,N,N-trimethylmethanaminium, 5-carboxy-N,N,N-trimethylpentan-1-aminium, N,N,N-trimethyl-4-oxopentan-1-aminium, and 4-methoxy-N,N,N-trimethyl-4-oxobutan-1-aminium, substrate specificity, overview; Homo sapiens, Pseudomonas sp., Pseudomonas sp. AK-1 [Rydzik 2014c]
- overview on properties of substrate analogues, binding sites; Pseudomonas sp., Pseudomonas sp. AK1 [Ng 1991]
- (3-carboxypropyl)(trimethyl)arsanium + 2-oxoglutarate + O2 -> [(2R)-3-carboxy-2-hydroxypropyl](trimethyl)arsanium + succinate + CO2; Pseudomonas sp., Pseudomonas sp. AK-1 [Kamps 2016]
- (3-carboxypropyl)(trimethyl)phosphanium + 2-oxoglutarate + O2 -> [(2R)-3-carboxy-2-hydroxypropyl](trimethyl)phosphanium + succinate + CO2; Pseudomonas sp., Pseudomonas sp. AK-1 [Kamps 2016]
- (3R)-3-fluoro-4-(trimethylammonio)butanoate + 2-oxoglutarate + O2 -> 3-carboxy-N,N,N-trimethyl-2-oxopropan-1-aminium + succinate + formylfluoride; Homo sapiens, Pseudomonas sp., Pseudomonas sp. AK-1 [Rydzik 2014c]
- (3R)-3-fluoro-4-(trimethylammonio)butanoate + 2-oxoglutarate + O2 -> ? (weak substrate, below 5% turnover after 3 h); Homo sapiens [Rydzik 2012]
- (3S)-3-fluoro-4-(trimethylammonio)butanoate + 2-oxoglutarate + O2 -> ? (S-stereoisomer preferred substrate); Homo sapiens [Rydzik 2012]
- (R)-2-amino-3-carboxy-N,N,N-trimethylpropan-1-aminium + 2-oxoglutarate + O2 -> N-[(3R)-3-amino-3-carboxy-2-hydroxypropyl]-N,N-dimethylmethanaminium + succinate + CO2; Pseudomonas sp., Pseudomonas sp. AK-1 [Rydzik 2014c]
- (S)-2-amino-3-carboxy-N,N,N-trimethylpropan-1-aminium + 2-oxoglutarate + O2 -> N-[(3S)-3-amino-3-carboxy-2-hydroxypropyl]-N,N-dimethylmethanaminium + succinate + CO2; Pseudomonas sp., Pseudomonas sp. AK-1 [Rydzik 2014c]
- (S)-3-carboxy-2-hydroxy-N,N,N-trimethylpropan-1-aminium + 2-oxoglutarate + O2 -> (3S)-3-carboxy-2,3-dihydroxy-N,N,N-trimethylpropan-1-aminium + succinate + CO2; Pseudomonas sp. [Rydzik 2014c]
- 2-carboxy-N,N,N-trimethylethan-1-aminium + 2-oxoglutarate + O2 -> 4-carboxy-3-hydroxy-N,N,N-trimethylbutan-1-aminium + succinate + CO2; Homo sapiens, Pseudomonas sp. [Rydzik 2014c]
- 3-carboxy-N-(fluoromethyl)-N,N-dimethylpropan-1-aminium + 2-oxoglutarate + O2 -> (2S)-3-carboxy-N-(fluoromethyl)-2-hydroxy-N,N-dimethylpropan-1-aminium + succinate + CO2; Homo sapiens, Pseudomonas sp. [Rydzik 2014c]
- 3-trimethylaminopropionic acid + 2-oxoglutarate + O2 -> ? (20% of the hydroxylation rate of gamma-butyrobetaine); Rattus norvegicus [Lindstedt 1967]
- 4-(trimethylammonio)butanoic acid + 2-oxoglutarate + O2 -> ?; Homo sapiens [Rydzik 2012]
- 4-dimethylaminobutyric acid + 2-oxoglutarate + O2 -> 4-dimethylamino-3-hydroxybutyric acid + succinate + CO2; Mus musculus, Rattus norvegicus [van Vlies 2006, Debreceni 2005, Buermans 2005]
- 4-dimethylaminobutyric acid + 2-oxoglutarate + O2 -> 4-dimethylamino-3-hydroxybutyric acid + succinate + CO2 (poor substrate); Rattus norvegicus [Lindstedt 1967]
- 4-trimethylammoniobutanoate + 2-oxoglutarate + O2 -> 3-hydroxy-4-trimethylammoniobutanoate + succinate + CO2; Pseudomonas sp., Pseudomonas sp. AK1, Rattus norvegicus, Bos taurus, Homo sapiens, Cavia porcellus [Lindstedt 1977, Carter 1980, Kondo 1981, Holme 1982, Blanchard 1982, Lindstedt 1984, Punekar 1987, Wehbie 1988, Ziering 1990, Ng 1991, Petter 1990, Englard 1985, Dunn 1984, Lindstedt 1967, Galland 1998]
- 4-trimethylammoniobutanoate + 2-oxoglutarate + O2 -> 3-hydroxy-4-trimethylammoniobutanoate + succinate + CO2 (catalytic domain and active site structure, overview); Homo sapiens [Tars 2010]
- 4-trimethylammoniobutanoate + 2-oxoglutarate + O2 -> 3-hydroxy-4-trimethylammoniobutanoate + succinate + CO2 (i.e. gamma-butyrobetaine; product: i.e. L-carnitine); Rattus norvegicus [Lindstedt 1970]
- 4-trimethylammoniopropanoate + 2-oxoglutarate + O2 -> 2-carboxy-2-hydroxy-N,N,N-trimethylethan-1-aminium + succinate + CO2; Homo sapiens [Rydzik 2014c]
- 5,5-dimethylhexanoate + 2-oxoglutarate + O2 -> ? (poor substrate, 20% of the decarboxylation events lead to hydroxylation); Pseudomonas sp., Pseudomonas sp. AK1 [Ziering 1990]
- 6-N-trimethyl-L-lysine + 2-oxoglutarate + O2 -> ?; Cavia porcellus [Dunn 1984]
- [(2R)-3-carboxy-2-hydroxypropyl](trimethyl)arsanium + 2-oxoglutarate + O2 -> (3-carboxy-2-oxopropyl)(trimethyl)arsanium + succinate + CO2; Pseudomonas sp., Pseudomonas sp. AK-1 [Kamps 2016]
- [(2R)-3-carboxy-2-hydroxypropyl](trimethyl)phosphanium + 2-oxoglutarate + O2 -> (3-carboxy-2-oxopropyl)(trimethyl)phosphanium + succinate + CO2; Pseudomonas sp. [Kamps 2016]
- [(2S)-3-carboxy-2-hydroxypropyl](trimethyl)arsanium + 2-oxoglutarate + O2 -> (3-carboxy-2-oxopropyl)(trimethyl)arsanium + succinate + CO2; Pseudomonas sp. [Kamps 2016]
- [(2S)-3-carboxy-2-hydroxypropyl](trimethyl)phosphanium + 2-oxoglutarate + O2 -> (3-carboxy-2-oxopropyl)(trimethyl)phosphanium + succinate + CO2; Pseudomonas sp. [Kamps 2016]
- D-carnitine + 2-oxoglutarate + O2 -> 3-carboxy-N,N,N-trimethyl-2-oxopropan-1-aminium + succinate + CO2; Homo sapiens, Pseudomonas sp. [Rydzik 2014c]
- D-carnitine + 2-oxoglutarate + O2 <=> 3-carboxy-N,N,N-trimethyl-2-oxopropan-1-aminium + succinate + CO2; Rattus norvegicus [Wehbie 1988]
- gamma-butyrobetaine + 2-oxoglutarate + O2 -> carnitine + succinate + CO2; Sus scrofa, Homo sapiens [Fischer 2009, Rydzik 2012]
- L-carnitine + 2-oxoglutarate + O2 -> 3-carboxy-N,N,N-trimethyl-2-oxopropan-1-aminium + succinate + CO2; Homo sapiens [Rydzik 2014c]
- L-carnitine + 2-oxoglutarate + O2 <=> 3-carboxy-N,N,N-trimethyl-2-oxopropan-1-aminium + succinate + CO2; Rattus norvegicus [Wehbie 1988]
- mildronate + O2 -> ? (both a relatively weak BBOX inhibitor in vitro and a competitive substrate producing multiple products); Homo sapiens [Rydzik 2014b]

Cofactors:
- KCl, nicotinamide, MgCl2 or catalase not required for full activity; Rattus norvegicus [Carter 1980]
- 2,6-dichlorophenolindophenol; Rattus norvegicus [Lindstedt 1970]
- ascorbate; Bos taurus, Homo sapiens, Pseudomonas sp., Rattus norvegicus, Cavia porcellus [Kondo 1981, Holme 1982, Blanchard 1982, Punekar 1987, Wehbie 1988, Englard 1985, Dunn 1984, Lindstedt 1967, Galland 1998]
- ascorbate (activation, keeps Fe2+ in the reduced state); Rattus norvegicus [Lindstedt 1970]
- ascorbate (requires the presence of ascorbate for optimal activity); Mus musculus [van Vlies 2006]

Metals and ions:
- Ni2+ cannot substitute for Fe2+; Pseudomonas sp. [Rydzik 2014c]
- Fe2+ (Fe(II)-binding residues form a conserved His-X-Asp-Xn-His triad); Homo sapiens [Tars 2010]
- Fe2+ (dependent on); Homo sapiens [Lesniak 2019]
- Fe2+ (dependent on, required for catalysis); Homo sapiens [Tars 2014]
- Fe2+ (dependent on, required for catalysis, bound to the active site); Homo sapiens [Rydzik 2014a, Rydzik 2014b, Khan 2016]
- Fe2+ (nonheme Fe2+-dependent oxygenase, dependent on, required for catalysis); Homo sapiens, Pseudomonas sp. [Rydzik 2014c]
- Fe2+ (nonheme Fe2+-dependent oxygenase, dependent on, required for catalysis, bound to the active site); Pseudomonas sp. [Kamps 2016]
- Fe2+ (requirement); Rattus norvegicus, Pseudomonas sp., Bos taurus, Homo sapiens [Lindstedt 1970, Lindstedt 1977, Carter 1980, Kondo 1981, Holme 1982, Blanchard 1982, Lindstedt 1984, Punekar 1987, Wehbie 1988, Lindstedt 1967, Galland 1998]
- Fe2+ (requires the presence of Fe2+ for optimal activity); Mus musculus [van Vlies 2006]
- Zn2+ (dependent on, ejection of structural zinc, e.g. by Selenium and sulfur based compounds, leads to inhibition of the enzyme, an undisrupted N-terminal zinc binding domain of BBOX is required for catalysis); Homo sapiens [Rydzik 2014a]
- Zn2+ (quantitative determination of Zn2+ by atomic absorption spectrometry, zinc-binding site structure in the N-terminal domain of GBBH, overview); Homo sapiens [Tars 2010]

Activators (+):
- various proteins such as lactoperoxidase, horseradish peroxidase, hemoglobin, myoglobin, cytochrome c, bovine serum albumin activate; Pseudomonas sp. [Blanchard 1982]
- 2-amino-6,7-dimethyl-4-hydroxy-5,6,7,8-tetrahydropteridine; Rattus norvegicus [Lindstedt 1970]
- ascorbate (required); Pseudomonas sp., Homo sapiens [Kamps 2016, Tars 2014, Rydzik 2014c]
- catalase; Rattus norvegicus, Bos taurus, Pseudomonas sp., Cavia porcellus [Lindstedt 1970, Kondo 1981, Wehbie 1988, Englard 1985, Dunn 1984, Lindstedt 1967]
- catalase (increase of activity); Pseudomonas sp., Rattus norvegicus [Blanchard 1982, Galland 1998]
- catalase (protection from inactivation); Rattus norvegicus [Punekar 1987]
- Cs+ (increase of activity); Rattus norvegicus [Wehbie 1988]
- GSH/GSH-peroxidase (increase of activity, more efficient in assay and during preincubation than catalase, protects the enzyme from increasing phosphate concentrations); Rattus norvegicus [Punekar 1987, Wehbie 1988]
- isoascorbate (increase of activity); Rattus norvegicus [Lindstedt 1970]
- K+ (efficient coupling of decarboxylation and hydroxylation, stimulation); Rattus norvegicus [Wehbie 1988]
- L-ascorbate (required); Homo sapiens [Khan 2016]
- L-histidine; Pseudomonas sp. [Blanchard 1982]
- Microsomal preparation (increase of activity); Rattus norvegicus [Lindstedt 1967]
- NADPH (NADPH-regenerating system, increase of activity, no absolute requirement); Rattus norvegicus [Lindstedt 1967]
- NH4+ (increase of activity); Rattus norvegicus [Wehbie 1988]
- nicotinamide (increase of activity); Rattus norvegicus [Lindstedt 1967]
- Rb+ (increase of activity); Rattus norvegicus [Wehbie 1988]

Inhibitors (-):
- development and application of 1H NMR GBB/2OG reporter based assays employing paramagnetic relaxation enhancement to monitor inhibitor binding to the BBOX active site, method development and evaluation, overview. The method assesses inhibitors for competitive binding with 2-oxoglutarate or gamma-butyrobetaine, or both, and is exemplified with a set of isoquinoline-based inhibitors, structure-activity relationships. Docking simulation showing possible conformational changes as a result of binding inhibitors N-(1-chloro-4-hydroxyisoquinoline-3-carbonyl)glycine or N-(1-chloro-4-hydroxyisoquinoline-3-carbonyl)-L-tryptophan. NMR spectroscopic structures; Homo sapiens [Khan 2016]
- discovery of inhibitors of gamma-butyrobetaine hydroxylase, design, synthesis, and properties of 51 compounds, which include both gamma-butyrobetaine and mildronate analogues, structure-activity relationships, overview; Homo sapiens [Tars 2014]
- identification of selective BBOX inhibitors, active against both isolated enzyme and in cells, docking study, overview. The identified template BBOX inhibitor binds to the active site iron via its carbonyl group and either its pyridine-nitrogen or C-3 hydroxyl group, the pyridine-nitrogen, C-3 hydroxyl group and side chain carboxylate are essential for binding. Examination of scaffolds with bicyclic aromatic rings, i.e. with quinoline and isoquinoline derivatives substituting for the (hydroxyl)pyridine ring reveal that quinolines have rather weak potency, while isoquinolines are relatively good inhibitors with the IC50 values in the low micromolar range. In the isoquinoline series, C-alpha side chains with the (S)-stereochemistry are preferred over those with the (R)-stereochemistry. In contrast to the pyridine series small side chains are preferred with the hydroxy-isoquinolines, with the methyl group having the best inhibitory properties; Homo sapiens [Rydzik 2014b]
- inhibition by cyclopropyl-substituted gamma-butyrobetains; Pseudomonas sp. [Petter 1990]
- (3-carboxy-2-oxopropyl)(trimethyl)arsanium; Pseudomonas sp. [Kamps 2016]
- (3-carboxy-2-oxopropyl)(trimethyl)phosphanium; Pseudomonas sp. [Kamps 2016]
- (3-carboxypropyl)(trimethyl)arsanium; Pseudomonas sp. [Kamps 2016]
- (3-carboxypropyl)(trimethyl)phosphanium; Pseudomonas sp. [Kamps 2016]
- (3R)-3-fluoro-4-(trimethylammonio)butanoate; Homo sapiens [Rydzik 2014c]
- (E)-4-(trimethylammonio)but-2-enoate; Homo sapiens [Tars 2014]
- 1,1,1-trimethyl-2-(2-phosphonoethyl)hydrazin-1-ium Iodide; Homo sapiens [Tars 2014]
- 1-(3-carboxypropyl)-1-methylpyrrolidin-1-ium; Homo sapiens [Tars 2014]
- 1-(3-carboxypropyl)pyrrolidin-1-ium; Homo sapiens [Tars 2014]
- 2-(1,1,1-trimethylhydrazin-1-ium-2-yl)ethanesulfonate; Homo sapiens [Tars 2014]
- 2-(2-carboxyethyl)-1,1-diethyl-1-methylhydrazin-1-ium chloride; Homo sapiens [Tars 2014]
- 2-(2-carboxyethyl)-1,1-dimethyl-1-(prop-2-yn-1-yl)-hydrazin-1-ium bromide; Homo sapiens [Tars 2014]
- 2-(2-carboxyethyl)-1-(2-chloroethyl)-1,1-dimethylhydrazin-1-ium bromide; Homo sapiens [Tars 2014]
- 2-oxoglutarate (at concentrations above 1 mM); Rattus norvegicus [Galland 1998]
- 3,4-dihydroxybenzoate; Pseudomonas sp. [Ng 1991]
- 3-(1,1,1,2-tetramethylhydrazin-1-ium-2-yl)propanoate; Homo sapiens [Tars 2014]
- 3-(1,1,1-trimethylhydrazin-1-ium-2-yl)propanoate; Homo sapiens [Rydzik 2014b]
- 3-(1,1,1-trimethylhydrazin-1-ium-2-yl)propanoate (i.e. mildronate, a clinically used and approved drug, but weak inhibitor. Enzyme-inhibitor interactions from structure PDB ID 3O2G); Homo sapiens [Tars 2014]
- 3-(1,1,2-trimethyl-1-propylhydrazin-1-ium-2-yl)propanoate; Homo sapiens [Tars 2014]
- 3-(1,1-dimethyl-1-vinylhydrazin-1-ium-2-yl)propanoate; Homo sapiens [Tars 2014]
- 3-(1-allyl-1,1-dimethylhydrazin-1-ium-2-yl)propanoate; Homo sapiens [Tars 2014]
- 3-(1-ethyl-1,1,2-trimethylhydrazin-1-ium-2-yl)propanoate; Homo sapiens [Tars 2014]
- 3-(1-ethyl-1,1-dimethylhydrazin-1-ium-2-yl)propanoate; Homo sapiens [Tars 2014]
- 3-(1-isopropyl-1,1-dimethylhydrazin-1-ium-2-yl)propanoate; Homo sapiens [Tars 2014]
- 3-(2,2,2-trimethylhydrazinium propionate dihydrate) (i.e. mildronate, a synthetic inhibitor of GBBH, is a non-hydroxylatable analog of gamma-butyrobetaine); Homo sapiens [Tars 2010]
- 3-(2,2,2-trimethylhydrazinium)propionate (complete inhibition at 0.05 mM); Rattus norvegicus [Galland 1998]
- 3-(2,2,2-trimethylhydrazinium)propionate dihydrate; Rattus norvegicus [Buermans 2005]
- 3-(2,2-Dimethylcyclopropyl)propionic acid (mechanism-based inhibitor); Pseudomonas sp. [Ziering 1990]
- 3-(2-ethyl-1,1,1-trimethylhydrazin-1-ium-2-yl)propanoate; Homo sapiens [Tars 2014]
- 3-(ethyldimethylammonio)propane-1-sulfonate; Homo sapiens [Tars 2014]
- 3-(trimethylammonio)cyclohexanecarboxylate; Homo sapiens [Tars 2014]
- 3-(trimethylammonio)propane-1-sulfonate; Homo sapiens [Tars 2014]
- 3-[1-(2-aminoethyl)-1,1-dimethylhydrazin-1-ium-2-yl]-propanoate; Homo sapiens [Tars 2014]
- 3-[1-(2-hydroxyethyl)-1,1-dimethylhydrazin-1-ium-2-yl]-propanoate; Homo sapiens [Tars 2014]
- 3-Bromo-2-oxoglutarate (noncompetitive inhibition, 2-oxoglutarate as variable substrate); Rattus norvegicus [Wehbie 1988]
- 3-carboxy-2-chloro-N,N,N-trimethylpropan-1-aminium; Homo sapiens [Tars 2014]
- 3-carboxy-N-(2-chloroethyl)-N,N-dimethylpropan-1-aminium; Homo sapiens [Tars 2014]
- 3-carboxy-N-(2-fluoroethyl)-N,N-dimethylpropan-1-aminium; Homo sapiens [Tars 2014]
- 3-carboxy-N-(fluoromethyl)-N,N-dimethylpropan-1-aminium; Homo sapiens [Rydzik 2014c]
- 3-glutathione-2-oxoglutarate (noncompetitive to 2-oxoglutarate); Rattus norvegicus [Wehbie 1988]
- 3-hydroxy-N-(2-phenylethyl)pyridine-2-carboxamide (weak inhibition); Homo sapiens [Rydzik 2014b]
- 3-trimethylaminopropyl-1-sulfonate; Rattus norvegicus [Lindstedt 1970]
- 4-([(2E)-3-carboxyprop-2-enoyl](hydroxy)amino)-N,N,N-trimethylbutan-1-aminium (i.e. RL190B); Homo sapiens [Lesniak 2019]
- 4-(allyldimethylammonio)butanoate; Homo sapiens [Tars 2014]
- 4-(benzyldimethylammonio)butanoate; Homo sapiens [Tars 2014]
- 4-(butyldimethylammonio)butanoate; Homo sapiens [Tars 2014]
- 4-(cyclobutyldimethylammonio)butanoate; Homo sapiens [Tars 2014]
- 4-(cyclopentyldimethylammonio)butanoate; Homo sapiens [Tars 2014]
- 4-(cyclopropyldimethylammonio)butanoate; Homo sapiens [Tars 2014]
- 4-(dimethylsulfonio)butanoate; Homo sapiens [Tars 2014]
- 4-(ethyldimethylammonio)butanoate; Homo sapiens [Tars 2014]
- 4-(trimethylammonio)pentanoate; Homo sapiens [Tars 2014]
- 4-[(2-hydroxyethyl)dimethylammonio]butanoate; Homo sapiens [Tars 2014]
- 4-[(bromomethyl)dimethylammonio]butanoate; Homo sapiens [Tars 2014]
- 4-[(chloromethyl)dimethylammonio]butanoate; Homo sapiens [Tars 2014]
- 4-[(cyclobutylmethyl)dimethylammonio]butanoate; Homo sapiens [Tars 2014]
- 4-[(cyclopropylmethyl)dimethylammonio]butanoate; Homo sapiens [Tars 2014]
- 4-[(iodomethyl)dimethylammonio]butanoate; Homo sapiens [Tars 2014]
- 4-[(methoxymethyl)dimethylammonio]butanoate; Homo sapiens [Tars 2014]
- 4-[diethyl(methyl)ammonio]butanoate; Homo sapiens [Tars 2014]
- 4-[dimethyl(prop-2-yn-1-yl)ammonio]butanoate; Homo sapiens [Tars 2014]
- 4-[dimethyl(propyl)ammonio]butanoate; Homo sapiens [Tars 2014]
- 4-[dimethyl(vinyl)ammonio]butanoate; Homo sapiens [Tars 2014]
- 4-[isopropyl(dimethyl)ammonio]butanoate; Homo sapiens [Tars 2014]
- 4-Trimethylammoniobutanoate (substrate inhibition); Homo sapiens [Rydzik 2014c]
- 4-Trimethylammoniobutanoate (substrate inhibition associated with age is observed at concentrations above 0.6 mM); Sus scrofa [Lin 2020]
- 4-Trimethylammoniobutanoate (substrate inhibition at concentrations above 0.2 mM); Homo sapiens [Tars 2010]
- 4-Trimethylammoniobutanoate (substrate inhibition at high concentrations); Pseudomonas sp. [Rydzik 2014c]
- 5-(trimethylammonio)pentanoate; Homo sapiens [Tars 2014]
- [(2R)-3-carboxy-2-hydroxypropyl](trimethyl)arsanium; Pseudomonas sp. [Kamps 2016]
- [(2R)-3-carboxy-2-hydroxypropyl](trimethyl)phosphanium; Pseudomonas sp. [Kamps 2016]
- [(2S)-3-carboxy-2-hydroxypropyl](trimethyl)arsanium; Pseudomonas sp. [Kamps 2016]
- [(2S)-3-carboxy-2-hydroxypropyl](trimethyl)phosphanium; Pseudomonas sp. [Kamps 2016]
- [3-(ethyldimethylammonio)propyl]phosphinate; Homo sapiens [Tars 2014]
- [3-(trimethylammonio)propyl]phosphinate; Homo sapiens [Tars 2014]
- alpha,alpha'-bipyridyl (no activity at 2 mM); Bos taurus [Kondo 1981]
- AR692; Homo sapiens [Rydzik 2014b]
- AR692B (a potent and selective inhibitor for human enzyme BBOX, binds in two modes, one of which adopts an unusual U-shape conformation stabilised by inter- and intra-molecular Pi-stacking interactions. Conformational changes observed on binding of the inhibitor to BBOX likely reflect those occurring in catalysis. The BBOX-AR692B with and without substrate/ inhibitor crystal structures (PDB ID 3O2G/3N6W) reveal substantial conformational differences); Homo sapiens [Rydzik 2014b]
- AR780; Homo sapiens [Rydzik 2014b]
- arsenite; Rattus norvegicus [Lindstedt 1970]
- ascorbate; Rattus norvegicus [Lindstedt 1967]
- ascorbate (irreversible inactivation during preincubation); Pseudomonas sp. [Blanchard 1982]
- Ba2+; Bos taurus [Kondo 1981]
- benzeneselenenic acid; Homo sapiens [Rydzik 2014a]
- benzeneselenenyl bromide; Homo sapiens [Rydzik 2014a]
- benzeneselenenyl chloride; Homo sapiens [Rydzik 2014a]
- benzeneseleninic acid; Homo sapiens [Rydzik 2014a]
- Ca2+; Bos taurus [Kondo 1981]
- Cd2+; Bos taurus [Kondo 1981]
- Clofibrate (activity of gamma-butyrobetaine dioxygenase in the liver is lower in pigs treated with clofibrate than in control pigs); Sus scrofa [Ringseis 2008]
- Co2+; Bos taurus [Kondo 1981]
- Cu2+; Bos taurus [Kondo 1981]
- cyclopropyl-substituted gamma-butyrobetaines; Pseudomonas sp. [Petter 1990]
- D-carnitine (uncoupling agent); Pseudomonas sp. [Holme 1982]
- dioxane; Bos taurus [Kondo 1981]
- diphenyldiselane; Homo sapiens [Rydzik 2014a]
- DL-carnitine; Homo sapiens, Rattus norvegicus [Lindstedt 1984, Wehbie 1988]
- DL-carnitine (uncouples the decarboxylation from the hydroxylation, mammalian enzyme); Homo sapiens [Holme 1982]
- ebselen (a relatively potent BBOX inhibitor and a Zn(II) ejector); Homo sapiens [Rydzik 2014a]
- FMN (in high concentrations); Rattus norvegicus [Lindstedt 1967]
- gamma-butyrobetaine (GBB, substrate inhibition at high concentrations); Homo sapiens [Rydzik 2014b]
- gamma-butyrobetaine (at concentrations above 0.2 mM); Rattus norvegicus [Galland 1998]
- gamma-butyrobetaine (substrate inhibition at high concentrations. Enzyme-inhibitor interactions from structure PDB ID 3MS5); Homo sapiens [Tars 2014]
- H2O2; Pseudomonas sp., Rattus norvegicus [Blanchard 1982, Lindstedt 1967]
- Hg2+; Bos taurus [Kondo 1981]
- iodoacetate (less effective than p-chloromercuriphenylsulfonate); Rattus norvegicus [Lindstedt 1970]
- Iodosobenzoate (less effective than p-chloromercuriphenylsulfonate); Rattus norvegicus [Lindstedt 1970]
- Isoquinoline; Homo sapiens [Lesniak 2019]
- Mg2+; Bos taurus [Kondo 1981]
- mildronate; Homo sapiens [Rydzik 2014c]
- mildronate (both a relatively weak BBOX inhibitor in vitro and a competitive substrate producing multiple products. The mode of action of mildronate may be nonselective); Homo sapiens [Rydzik 2014b]
- Mn2+; Bos taurus [Kondo 1981]
- N,N,N-trimethyl-3-(1H-tetrazol-5-yl)propan-1-aminium; Homo sapiens [Tars 2014]
- N,N,N-trimethyl-3-phosphonopropan-1-aminium; Homo sapiens [Tars 2014]
- N-(1-chloro-4-hydroxyisoquinoline-3-carbonyl)-L-tryptophan; Homo sapiens [Khan 2016]
- N-(1-chloro-4-hydroxyisoquinoline-3-carbonyl)glycine; Homo sapiens [Rydzik 2012, Khan 2016]
- N-(2-bromoethyl)-3-carboxy-N,N-dimethylpropan-1-aminium; Homo sapiens [Tars 2014]
- N-(2-hydroxybenzoyl)-L-phenylalanine; Homo sapiens [Rydzik 2014b]
- N-(2-hydroxybenzoyl)glycine (weak inhibition); Homo sapiens [Rydzik 2014b]
- N-(3-hydroxypyridine-2-carbonyl)-beta-alanine (weak inhibition); Homo sapiens [Rydzik 2014b]
- N-(3-hydroxypyridine-2-carbonyl)-D-phenylalanine (weak inhibition); Homo sapiens [Rydzik 2014b]
- N-(3-hydroxypyridine-2-carbonyl)-L-glutamic acid; Homo sapiens [Rydzik 2014b]
- N-(3-hydroxypyridine-2-carbonyl)-L-phenylalanine; Homo sapiens [Rydzik 2014b]
- N-(3-hydroxypyridine-2-carbonyl)-S-[(pyridin-2-yl)methyl]-L-cysteine; Pseudomonas sp. [Kamps 2016]
- N-(3-hydroxypyridine-2-carbonyl)-S-[(pyridin-2-yl)methyl]-L-cysteine (i.e AR692B); Homo sapiens [Lesniak 2019]
- N-(3-hydroxypyridine-2-carbonyl)glycine (weak inhibition); Homo sapiens [Rydzik 2014b]
- N-(pyridine-2-carbonyl)-L-phenylalanine; Homo sapiens [Rydzik 2014b]
- N-[(1-chloro-4-hydroxy-3-isoquinolinyl)carbonyl]-glycine (i.e. FG-2216, BIQ, or IOX3, an isoquinoline derivative, that inhibits BBOX and other 2-oxoglutarate dependent oxygenases through chelating active site Fe(II) and interacting with specific active site residues. Time course of Zn(II) ejection from BBOX by the inhibitors); Homo sapiens [Rydzik 2014a]
- N-ethylmaleimide (less effective than p-chloromercuriphenylsulfonate); Rattus norvegicus [Lindstedt 1970]
- N-oxalylglycine; Homo sapiens [Rydzik 2014c]
- N-oxalylglycine (a 2-oxoglutarate mimic); Homo sapiens [Rydzik 2014a]
- N-oxalylglycine (binding structure modeling); Pseudomonas sp. [Rydzik 2014c]
- Ni2+; Bos taurus [Kondo 1981]
- Ni2+ (binding structure modeling); Pseudomonas sp. [Rydzik 2014c]
- O2 (irreversible); Pseudomonas sp. [Blanchard 1982]

References:
[Lindstedt 1970] Lindstedt, G.; Lindstedt, S. Cofactor requirements of gamma-butyrobetaine hydroxylase from rat liver (1970), J. Biol. Chem., 245, 4178-4186.
[Lindstedt 1977] Lindstedt, G.; Lindstedt, S.; Nordin, I. Purification and properties of gamma-butyrobetaine hydroxylase from Pseudomonas sp AK 1 (1977), Biochemistry, 16, 2181-2188.
[Carter 1980] Carter, A.L.; Stratman, F.W. A rapid and sensitive assay of gamma-butyrobetaine hydroxylase (1980), FEBS Lett., 111, 112-114.
[Kondo 1981] Kondo, A.; Blanchard, J.S.; Englard, S. Purification and properties of calf liver gamma-butyrobetaine hydroxylase (1981), Arch. Biochem. Biophys., 212, 338-346.
[Holme 1982] Holme, E.; Lindstedt, S.; Nordin, I. Uncoupling in the gamma-butyrobetaine hydroxylase reaction by D- and L-carnitine (1982), Biochem. Biophys. Res. Commun., 107, 518-524.
[Blanchard 1982] Blanchard, J.S.; Englard, S.; Kondo, A. gamma-Butyrobetaine hydroxylase: A unique protctive effect of catalase (1982), Arch. Biochem. Biophys., 219, 327-334.
[Lindstedt 1984] Lindstedt, S.; Nordin, I. Multiple forms of gamma-butyrobetaine hydroxylase (EC 1.14.11.1) (1984), Biochem. J., 223, 119-127.
[Punekar 1987] Punekar, N.S.; Wehbie, R.S.; Lardy, H.A. gamma-Butyrobetaine hydroxylase and the protective role of glutathione peroxidase (1987), J. Biol. Chem., 262, 6720-6724.
[Wehbie 1988] Wehbie, R.S.; Punekar, N.S.; Lardy, H.A. Rat liver gamma-butyrobetaine hydroxylase catalyzed reaction: influence of potassium, substrates, and substrate analogues on hydroxylation and decarboxylation (1988), Biochemistry, 27, 2222-2228.
[Ziering 1990] Ziering, D.L.; Pascal, R.A. Mechanism-based inhibition of bacterial gamma-butyrobetaine hydroxylase (1990), J. Am. Chem. Soc., 112, 834-838.
[Ng 1991] Ng, S.F.; Hanauske-Abel, H.M.; Englard, S. Cosubstrate binding site of Pseudomonas sp. AK1 gamma-butyrobetaine hydroxylase. Interactions with structural analogs of alpha-ketoglutarate (1991), J. Biol. Chem., 266, 1526-1533.
[Petter 1990] Petter, R.C.; Banerjee, S.; Englard, S. Inhibition of gamma-butyrobetaine hydroxylase by cyclopropyl-substituted gamma-butyrobetaines (1990), J. Org. Chem., 55, 3088-3097.
[Englard 1985] Englard, S.; Blanchard, J.S.; Midelfort, C.F. gamma-Butyrobetaine hydroxylase: stereochemical course of the hydroxylation reaction (1985), Biochemistry, 24, 1110-1116.
[Dunn 1984] Dunn, W.A.; Rettura, G.; Seifter, E.; Englard, S. Carnitine biosynthesis from gamma-butyrobetaine and from exogenous protein-bound 6-N-trimethyl-L-lysine by the perfused guinea pig liver. Effect of ascorbate deficiency on the in situ activity of gamma-butyrobetaine hydroxylase (1984), J. Biol. Chem., 259, 10764-10770.
[Lindstedt 1967] Lindstedt, G. Hydroxylation of gamma-butyrobetaine to carnitine in rat liver (1967), Biochemistry, 6, 1271-1282.
[Ruetschi 1993] Ruetschi, U.; Nordin, I.; Odelhog, B.; Jornvall, H.; Lindstedt, S. gamma-Butyrobetaine hydroxylase. Structural characterization of the Pseudomonas enzyme (1993), Eur. J. Biochem., 213, 1075-1080.
[Paul 1992] Paul, H.S.; Sekas, G.; Adibi, S.A. Carnitine biosynthesis in hepatic peroxisomes. Demonstration of gamma-butyrobetaine hydroxylase activity (1992), Eur. J. Biochem., 203, 599-605.
[Vaz 1999] Vaz, F.M.; van Gool, S.; Ofman, R.; Ijlst, L.; Wanders, R.J. Carnitine biosynthesis. Purification of gamma-butyrobetaine hydroxylase from rat liver (1999), Adv. Exp. Med. Biol., 466, 117-124.
[Galland 1998] Galland, S.; Le Borgne, F.; Guyonnet, D.; Clouet, P.; Demarquoy, J. Purification and characterization of the rat liver gamma-butyrobetaine hydroxylase (1998), Mol. Cell. Biochem., 178, 163-168.
[Galland 2002] Galland, S.; Georges, B.; Le Borgne, F.; Conductier, G.; Dias, J.V.; Demarquoy, J. Thyroid hormone controls carnitine status through modifications of g-butyrobetaine hydroxylase activity and gene expression (2002), Cell. Mol. Life Sci., 59, 540-545.
[Galland 1999] Galland, S.; Le Borgne, F.; Bouchard, F.; Georges, B.; Clouet, P.; Grand-Jean, F.; Demarquoy, J. Molecular cloning and characterization of the cDNA encoding the rat liver gamma-butyrobetaine hydroxylase (1999), Biochim. Biophys. Acta, 1441, 85-92.
[van Vlies 2006] van Vlies, N.; Wanders, R.J.; Vaz, F.M. Measurement of carnitine biosynthesis enzyme activities by tandem mass spectrometry: differences between the mouse and the rat (2006), Anal. Biochem., 354, 132-139.
[Rigault 2006] Rigault, C.; Le Borgne, F.; Demarquoy, J. Genomic structure, alternative maturation and tissue expression of the human BBOX1 gene (2006), Biochim. Biophys. Acta, 1761, 1469-1481.
[Davis 2005] Davis, A.T.; Monroe, T.J. Carnitine deficiency and supplementation do not affect the gene expression of carnitine biosynthetic enzymes in rats (2005), J. Nutr., 135, 761-764.
[Debreceni 2005] Debreceni, B.; Farkas, V.; Fischer, G.M.; Sandor, A. Effect of aromatic ring-containing drugs on carnitine biosynthesis in rats with special regard to p-aminomethylbenzoic acid (2005), Metab. Clin. Exp., 54, 1582-1586.
[Buermans 2005] Buermans, H.P.; Redout, E.M.; Schiel, A.E.; Musters, R.J.; Zuidwijk, M.; Eijk, P.P.; van Hardeveld, C.; Kasanmoentalib, S.; Visser, F.C.; Ylstra, B.; Simonides, W.S. Microarray analysis reveals pivotal divergent mRNA expression profiles early in the development of either compensated ventricular hypertrophy or heart failure (2005), Physiol. Genomics, 21, 314-323.
[van Vlies 2007] van Vlies, N.; Ferdinandusse, S.; Turkenburg, M.; Wanders, R.J.; Vaz, F.M. PPARalpha-activation results in enhanced carnitine biosynthesis and OCTN2-mediated hepatic carnitine accumulation (2007), Biochim. Biophys. Acta, 1767, 1134-1142.
[Ringseis 2008] Ringseis, R.; Luci, S.; Spielmann, J.; Kluge, H.; Fischer, M.; Geissler, S.; Wen, G.; Hirche, F.; Eder, K. Clofibrate treatment up-regulates novel organic cation transporter (OCTN)-2 in tissues of pigs as a model of non-proliferating species (2008), Eur. J. Pharmacol., 583, 11-17.
[Fujita 2009] Fujita, M.; Nakanishi, T.; Shibue, Y.; Kobayashi, D.; Moseley, R.H.; Shirasaka, Y.; Tamai, I. Hepatic uptake of gamma-butyrobetaine, a precursor of carnitine biosynthesis, in rats (2009), Am. J. Physiol. Gastrointest. Liver Physiol., 297, G681-G686.
[Fischer 2009] Fischer, M.; Keller, J.; Hirche, F.; Kluge, H.; Ringseis, R.; Eder, K. Activities of gamma-butyrobetaine dioxygenase and concentrations of carnitine in tissues of pigs (2009), Comp. Biochem. Physiol. A, 153, 324-331.
[Hirche 2009] Hirche, F.; Fischer, M.; Keller, J.; Eder, K. Determination of carnitine, its short chain acyl esters and metabolic precursors trimethyllysine and gamma-butyrobetaine by quasi-solid phase extraction and MS/MS detection (2009), J. Chromatogr. B, 877, 2158-2162.
[Garcia-Delgado 2009] Garcia-Delgado, M.; Peral, M.J.; Duran, J.M.; Garcia-Miranda, P.; Calonge, M.L.; Ilundain, A.A. Ontogeny of Na(+)/L-carnitine transporter and of gamma-trimethylaminobutyraldehyde dehydrogenase and gamma-butyrobetaine hydroxylase genes expression in rat kidney (2009), Mech. Ageing Dev., 130, 227-233.
[Tars 2010] Tars, K.; Rumnieks, J.; Zeltins, A.; Kazaks, A.; Kotelovica, S.; Leonciks, A.; Sharipo, J.; Viksna, A.; Kuka, J.; Liepinsh, E.; Dambrova, M. Crystal structure of human gamma-butyrobetaine hydroxylase (2010), Biochem. Biophys. Res. Commun., 398, 634-639.
[Rydzik 2012] Rydzik, A.M.; Leung, I.K.; Kochan, G.T.; Thalhammer, A.; Oppermann, U.; Claridge, T.D.; Schofield, C.J. Development and application of a fluoride-detection-based fluorescence assay for gamma-butyrobetaine hydroxylase (2012), ChemBioChem, 13, 1559-1563.
[Rydzik 2014a] Rydzik, A.M.; Brem, J.; Struwe, W.B.; Kochan, G.T.; Benesch, J.L.; Schofield, C.J. Ejection of structural zinc leads to inhibition of gamma-butyrobetaine hydroxylase (2014), Bioorg. Med. Chem. Lett., 24, 4954-4957 .
[Rydzik 2014b] Rydzik, A.M.; Chowdhury, R.; Kochan, G.T.; Williams, S.T.; McDonough, M.A.; Kawamura, A.; Schofield, C.J. Modulating carnitine levels by targeting its biosynthesis pathway - selective inhibition of gamma-butyrobetaine hydroxylase (2014), Chem. Sci., 5, 1765-1771 .
[Kamps 2016] Kamps, J.J.; Khan, A.; Choi, H.; Lesniak, R.K.; Brem, J.; Rydzik, A.M.; McDonough, M.A.; Schofield, C.J.; Claridge, T.D.; Mecinovic, J. Cation-Pi interactions contribute to substrate recognition in gamma-butyrobetaine hydroxylase catalysis (2016), Chemistry, 22, 1270-1276 .
[Tars 2014] Tars, K.; Leitans, J.; Kazaks, A.; Zelencova, D.; Liepinsh, E.; Kuka, J.; Makrecka, M.; Lola, D.; Andrianovs, V.; Gustina, D.; Grinberga, S.; Liepinsh, E.; Kalvinsh, I.; Dambrova, M.; Loza, E.; Pugovics, O. Targeting carnitine biosynthesis discovery of new inhibitors against gamma-butyrobetaine hydroxylase (2014), J. Med. Chem., 57, 2213-2236 .
[Khan 2016] Khan, A.; Lesniak, R.; Brem, J.; Rydzik, A.; Choi, H.; Leung, I.; McDonough, M.; Schofield, C.; Claridge, T. Development and application of ligand-based NMR screening assays for gamma-butyrobetaine hydroxylase (2016), MedChemComm, 7, 873-880 .
[Rydzik 2014c] Rydzik, A.M.; Leung, I.K.; Kochan, G.T.; Loik, N.D.; Henry, L.; McDonough, M.A.; Claridge, T.D.; Schofield, C.J. Comparison of the substrate selectivity and biochemical properties of human and bacterial gamma-butyrobetaine hydroxylase (2014), Org. Biomol. Chem., 12, 6354-6358 .
[Lin 2020] Lin, X.; Lyvers Peffer, P.A.; Woodworth, J.; Odle, J. Ontogeny of carnitine biosynthesis in Sus scrofa domesticus, inferred from gamma-butyrobetaine hydroxylase (dioxygenase) activity and substrate inhibition (2020), Am. J. Physiol. Regul. Integr. Comp. Physiol., 319, R43-R49 .
[Lesniak 2019] Lesniak, R.K.; Rydzik, A.M.; Kamps, J.J.A.G.; Kahn, A.; Claridge, T.D.W.; Schofield, C.J. 19F NMR studies on gamma-butyrobetaine hydroxylase provide mechanistic insights and suggest a dual inhibition mode (2019), Chem. Commun. (Camb.), 55, 14717-14720 .
[Liao 2020] Liao, C.; Zhang, Q. BBOX1 promotes triple-negative breast cancer progression by controlling IP3R3 stability (2020), Mol. Cell. Oncol., 7, 1813526 .